A KEGG ortholog group

Pathways:
SNARE interactions in vesicular transport (map04130)

Diseases:
Spondyloepiphyseal dysplasia (H02462)

Functional classification:
KEGG Orthology (KO) > Brite Hierarchies > Protein families: genetic information processing > Membrane trafficking
Membrane trafficking > SNARE > SNAP-25[N] (Qb) > this ortholog

The ortholog described above: protein transport protein SEC20
KEGG ortholog K08497
Symbol: SEC20

Genes in model organisms:
Homo sapiens (human): BNIP1
Mus musculus (house mouse): Bnip1
Drosophila melanogaster (fruit fly): Sec20
Caenorhabditis elegans (nematode): sec-20
Saccharomyces cerevisiae (budding yeast): SEC20
Arabidopsis thaliana (thale cress): AtSec20
Rattus norvegicus (rat): Bnip1
Danio rerio (zebrafish): bnip1a, bnip1b
Schizosaccharomyces pombe (fission yeast): sec20
Oryza sativa japonica (Japanese rice): 4330214

References:
Boyd JM et al. Adenovirus E1B 19 kDa and Bcl-2 proteins interact with a common set of cellular proteins. Cell 79:341-51 (1994) PMID:7954800
